Organism: Gallus gallus

Receptors in cell-cell communication lists:
1. CNTN1 (Contactin-1): listed by ConnectomeDB2025; inferred from the human pair; PMID 12139915
2. CNTN2 (Contactin-2): listed by ConnectomeDB2025; inferred from the human pair; PMID 12139915, 8663515
3. FGFR1 (Fibroblast growth factor receptor 1): listed by ConnectomeDB2025; inferred from the human pair; PMID 12121226
4. FGFR2 (Fibroblast growth factor receptor 2): listed by ConnectomeDB2025; inferred from the human pair; PMID 12121226
5. [this ligand] (Neural cell adhesion molecule 1): listed by ConnectomeDB2025; PMID 15118102, 16510522
6. ROBO1: listed by ConnectomeDB2025; inferred from the human pair; PMID 16226035
7. ROBO3: listed by ConnectomeDB2025; inferred from the human pair; PMID 16226035

Ligand: NCAM1
Protein name: Neural cell adhesion molecule 1